# RARA (retinoic acid receptor alpha)

Organism: Homo sapiens
Source: HTRIdb
Content: experimentally verified transcription factor binding to human genes, grouped by technique and paper

Chromatin Immunoprecipitation, PMID 12543860 (1):
FOLR2

Chromatin Immunoprecipitation, PMID 14993281 (1):
CXCR5

Chromatin Immunoprecipitation, PMID 19279407 (1):
GPRC5A

Chromatin Immunoprecipitation, PMID 19401466 (1):
- MAOB (monoamine oxidase B)

Chromatin Immunoprecipitation, PMID 19538480 (1):
PLAT

Chromatin Immunoprecipitation, PMID 21060808 (1):
- RPTOR (regulatory associated protein of MTOR complex 1)

Chromatin Immunoprecipitation, PMID 21310893 (4):
G0S2 SMAD3 NRIP1 TNFAIP2

Electrophoretic Mobility Shift Assay, PMID 14725900 (1):
- TPO (thyroid peroxidase)

Electrophoretic Mobility Shift Assay, PMID 18270252 (1):
HSD17B2

Electrophoretic Mobility Shift Assay, PMID 20211151 (1):
NR1I3
